3',5'-dichloro-2-hydroxy-2-methylbut-3-enanilide
Micropogonias undulatus, Comparative Toxicogenomics Database, MeSH C101850

Interactions in context:
- 3',5'-dichloro-2-hydroxy-2-methylbut-3-enanilide inhibits the reaction [Testosterone binds to SLC39A9 protein] (PMID 31152826)

Effects on cell and tissue processes:
- 3',5'-dichloro-2-hydroxy-2-methylbut-3-enanilide inhibits the reaction [Testosterone results in increased apoptotic nuclear changes], in Ovarian Follicle, Cells, Cultured (PMID 31152826)
- 3',5'-dichloro-2-hydroxy-2-methylbut-3-enanilide inhibits the reaction [Testosterone results in increased zinc ion import across plasma membrane], in Ovarian Follicle, Cells, Cultured (PMID 31152826)
